EC 3.1.4.44, glycerophosphoinositol glycerophosphodiesterase (SABIO-RK enzyme)
Other names: 1-(sn-glycero-3-phospho)-1D-myo-inositol glycerophosphohydrolase; sn-glycero(3)phosphoinositol glycerophosphohydrolase; sn-glycero-3-phospho-1-inositol glycerophosphohydrolase
Class: Hydrolases > Acting on ester bonds > Phosphoric diester hydrolases

Reactions measured:
- H2O + sn-Glycero-3-phospho-1-inositol <-> sn-Glycerol 3-phosphate + myo-Inositol